Pathway figure: Lipid Pathways Located at MAM
Paper: Mitochondria-Associated Endoplasmic Reticulum Membranes in Microglia: 
One Contact Site to Rule Them all. Elisa Navarro, et al. Contact (Thousand Oaks). 2025;8(NA). PMC11775980, F2
Automatic matches of the figure's words to Homo sapiens gene names (unchecked): SPTLC1, SPTLC2, PSD, ACAT1, STAR, TSPO, SCD

Caption: Lipid Pathways Located at MAM. MAM Serve as Cellular Platforms where a Number of Enzymes Implicated in Lipid Metabolism Pathways are Located. This figure summarizes the key pathways associated with lipid metabolism located at MAM, representing ER in blue and mitochondria in red. On the left, the enzymes SPTLC1/2 catalyze the formation of 3KS, a precursor of sphingolipid synthesis. On the middle left, PSS1/2 enzymes generate PS at MAM, which is then transported to the mitochondria where it is transformed into PE by PSD. On the middle of the panel, StAR and TSPO are shown, both involved in cholesterol import into the mitochondria, regulating steroid synthesis. On the middle right, cholesterol esterification by MAMlocated ACAT1 (SOAT1) is shown, which produces accumulation of CE. Finally, by the combined action of ACSL, SCD and DGAT (also located at MAM), fatty acids are incorporated into triacylglycerides. Cholesterol esters and triacylglycerides can be stored in lipid droplets. ACAT1 = acyl-CoA:cholesterol acyltransferase-1; ACSL = long-chain acyl-coA synthetase; CE = cholesterol esters; DGAT = diacylglycerol acyltransferase; 3KS = 3-keto-sphinganine; PE = phosphatidylethanolamine; PS = phosphatidylserine; PSD = phosphatidylserine decarboxylase; PSS1/2 = phosphatidylserine synthase 1/2; SCD = stearoyl-CoA desaturase; SPTLC1/2 = serine palmitoyltransferase 1/2; TAG = triacylglycerides; TSPO = translocator protein
